Text mining of the figure suggests these Homo sapiens genes: MVK, MVP, DNAJA1, PMVK, MVD, FDPS, RHO

Caption: The interplay between the mevalonate pathway and mutp53. The mevalonate pathway can enhance cancer progression through several molecular mechanisms, including protein prenylation/lipidation (Ras farnesylation, Rho geranylgeranylation), cholesterol synthesis, and stabilization of mutp53. Mevalonate-5-phosphate (MVP), a metabolic intermediate in the mevalonate pathway, promotes interaction between conformational mutp53 and DNAJA1, which inhibits CHIP ubiquitin ligase-mediated ubiquitination and proteasomal degradation of mutp53, leading to mutp53 stabilization. Mutp53 is shown to bind to SREBP2, increasing the expression of mevalonate pathway enzymes and subsequently MVP levels, which in turn stabilizes mutp53, thus forming a positive-feedback loop. Therefore, inhibition of the mevalonate pathway with statins, zoledronic acid, or GGTI inhibitors (GGTI-2133, GGTI-298) may represent a novel therapeutic strategy of targeting cancers with mutp53 by inhibiting mutp53 GOF activities, prenylation of oncogenes, and cholesterol synthesis, as well as inducing mutp53 degradation. HMGCoAS hydroxylmethylglutaryl coenzyme A syntase, HMGCoAR hydroxylmethylglutaryl coenzyme A reductase, MVK mevalonate kinase, PMVK phosphomevalonate kinase, MVD mevalonate pyrophosphate decarboxylase, FDPS farnesyl diphosphate synthase, GGTI geranylgeranyl transferase I, PP pyrophosphate
Paper: The interplay between mutant p53 and the mevalonate pathway. Alejandro Parrales, et al. Cell Death Differ. 2018 Mar;25(3):460-470. PMC5864191, Fig. 2
Pathway figure: Mevalonate pathway and mutp53
